Complex: ADGRL3-FLRT3-UNC5D complex
Species: Homo sapiens
Database: CORUM
Description: Latrophilins (LPHN1-3) are cell-surface molecules that belong to the adhesion-type G-protein-coupled receptor (GPCR) family. FLRT3 binds the other two proteins simultaneously and bridges them, although LPHN3 and UNC5 do not directly interact with each other (PMID: 26235030). The authors mention mouse Unc5D, but describe the Uniprot entry: Q6UXZ4 (human). So the human protein was used.
Synonyms: FLRT3-LPHN3-UNC5D complex
Functions: neuron migration; G protein-coupled receptor signaling pathway; synapse assembly; cell-cell adhesion
Cell line: HEK293 cells
Purification: fluorescence-activated cell sorting
Reference: PMID 26235030

Subunits (3):
- ADGRL3 (adhesion G protein-coupled receptor L3): Adhesion G protein-coupled receptor L3
- FLRT3 (fibronectin leucine rich transmembrane protein 3): Leucine-rich repeat transmembrane protein FLRT3
- UNC5D (unc-5 netrin receptor D): Netrin receptor UNC5D
